DEFA6: innate immunity interactions
Curated in InnateDB. Organism: Homo sapiens.

- DEFA6 physically interacts with DEFA6 (physical interaction). x-ray crystallography, PMID 17088326